One subsystem of Ankrah2021 - Genome scale metabolic model of Drosophila gut microbe Lactobacillus brevis (BioModels MODEL2002040005), a genome-scale metabolic model of Levilactobacillus brevis: 6 reactions and 10 genes.

reaction | equation | compartment | EC | gene rule | PMID
Carbamoyl-phosphate synthase (glutamine-hydrolysing) | 2 ATP + L-Glutamine + H2O + Bicarbonate -> 2 ADP + Carbamoyl phosphate + L-Glutamate + 2 H+ + Phosphate | cytoplasm | 6.3.5.5 | (LbDm2_0193 and LbDm2_0194) or (LbDm2_0193 and LbDm2_0194) or (LbDm2_0193 and LbDm2_0194) | -
Ornithine carbamoyltransferase | Carbamoyl phosphate + Ornithine <-> L-Citrulline + H+ + Phosphate | cytoplasm | 2.1.3.3 | LbDm2_1577 | -
Arginine deiminase | L-Arginine + H2O <-> L-Citrulline + Ammonium | cytoplasm | 3.5.3.6 | LbDm2_1578 | -
Carbamate kinase | ATP + CO2 + Ammonium <-> ADP + Carbamoyl phosphate + 2 H+ | cytoplasm | 2.7.2.2 | LbDm2_1787 or LbDm2_1574 | -
Argininosuccinate lyase | N(omega)-(L-Arginino)succinate <-> L-Arginine + Fumarate | cytoplasm | 4.3.2.1 | LbDm2_1111 | -
Acetylornithine deacetylase | N2-Acetyl-L-ornithine + H2O -> Acetate + Ornithine | cytoplasm | 3.5.1.16 | LbDm2_0420 or LbDm2_0227 or LbDm2_1076 | -

Subsystem: Arginine biosynthesis